N(2)-(1-hydroxy-2-oxopropyl)-GDP (cpd38119) in ModelSEED biochemistry

formula C13H16N5O13P2, charge -3; SMILES CC(=O)C(O)Nc1nc(O)c2ncn([C@@H]3O[C@H](COP(=O)([O-])OP(=O)([O-])[O-])[C@@H](O)[C@H]3O)c2n1; InChIKey DBIZLPJAHXOSTG-OOPGLKBPSA-K

ChEBI 141573

Consumed in:
- N(2)-(1-hydroxy-2-oxopropyl)-GDP => GDP + 2-Oxopropanal (rxn54250)
- H2O + N(2)-(1-hydroxy-2-oxopropyl)-GDP => GDP + H+ + Lactate (rxn54257)